ZDB-PUB-180816-1 mRNA binding
GO-CAM causal activity model. Organism: Danio rerio.
Gene products: igf2bp3, pum1, stau1

Activities:
1. mRNA binding, enabled by stau1 [direct assay: PMID 30103945]
2. mRNA binding, enabled by pum1 [direct assay: PMID 30103945]
3. mRNA binding, enabled by igf2bp3 [direct assay: PMID 30103945]
Other statements:
- stau1 (located in cortical granule) [direct assay: PMID 30103945]
- stau1 (located in germinal vesicle) [direct assay: PMID 30103945]